Left side:
- nonanal: CHEBI:84268; formula C9H18O, charge 0; SMILES CCCCCCCCC=O
- NADP(+) [NADP(3−)]: CHEBI:58349; formula C21H25N7O17P3, charge -3; SMILES NC(=O)c1ccc[n+]([C@@H]2O[C@H](COP(=O)([O-])OP(=O)([O-])OC[C@H]3O[C@@H](n4cnc5c(N)ncnc54)[C@H](OP(=O)([O-])[O-])[C@@H]3O)[C@@H](O)[C@H]2O)c1
- H2O [water]: CHEBI:15377; formula H2O, charge 0; SMILES O
Right side:
- nonanoate: CHEBI:32361; formula C9H17O2, charge -1; SMILES CCCCCCCCC(=O)[O-]
- NADPH [NADPH(4−)]: CHEBI:57783; formula C21H26N7O17P3, charge -4; SMILES NC(=O)C1=CN([C@@H]2O[C@H](COP(=O)([O-])OP(=O)([O-])OC[C@H]3O[C@@H](n4cnc5c(N)ncnc54)[C@H](OP(=O)([O-])[O-])[C@@H]3O)[C@@H](O)[C@H]2O)C=CC1
- 2 x H(+) [hydron]: CHEBI:15378; formula H, charge 1; SMILES [H+]
Reaction SMILES (left to right): [H]C(=O)CCCCCCCC.NC(=O)C1=CC=C[N+]([C@@H]2O[C@H](COP(=O)([O-])OP(=O)([O-])OC[C@H]3O[C@@H](N4C=NC5=C4N=CN=C5N)[C@H](OP(=O)([O-])[O-])[C@@H]3O)[C@@H](O)[C@H]2O)=C1.[H]O[H]>>CCCCCCCCC(=O)[O-].NC(=O)C1=CN([C@@H]2O[C@H](COP(=O)([O-])OP(=O)([O-])OC[C@H]3O[C@@H](N4C=NC5=C4N=CN=C5N)[C@H](OP(=O)([O-])[O-])[C@@H]3O)[C@@H](O)[C@H]2O)C=CC1.[H+].[H+]
Status: approved, chemically balanced.

Enzymes curated in Swiss-Prot (9 proteins, 5 organisms):
- Homo sapiens (Human): ALDH3A1, Aldehyde dehydrogenase 3A1 (P30838; physiological direction left-to-right; experimental; PMID:12943535); ALDH3B1, Aldehyde dehydrogenase family 3 member B1 (P43353; physiological direction left-to-right; experimental; PMID:17382292)
- Bos taurus (Bovine): ALDH3A1, Aldehyde dehydrogenase 3A1 (P30907; physiological direction left-to-right; by similarity); ALDH3B1, Aldehyde dehydrogenase family 3 member B1 (Q1JPA0; physiological direction left-to-right; by similarity)
- Canis lupus familiaris (Dog) (Canis familiaris): ALDH3A1, Aldehyde dehydrogenase 3A1 (A3RF36; physiological direction left-to-right; by similarity)
- Mus musculus (Mouse): Aldh3a1, Aldehyde dehydrogenase 3A1 (P47739; physiological direction left-to-right; by similarity); Aldh3b1, Aldehyde dehydrogenase family 3 member B1 (Q80VQ0; physiological direction left-to-right; by similarity)
- Rattus norvegicus (Rat): Aldh3a1, Aldehyde dehydrogenase 3A1 (P11883; physiological direction left-to-right; by similarity); Aldh3b1, Aldehyde dehydrogenase family 3 member B1 (Q5XI42; physiological direction left-to-right; by similarity)

Literature: PMID:17382292

These participants make up RHEA:80819: nonanal + NADP(+) + H2O = nonanoate + NADPH + 2 H(+)
Gene Ontology function: GO:0033721 aldehyde dehydrogenase (NADP+) activity
Specific form of: a medium-chain fatty aldehyde + NADP(+) + H2O = a medium-chain fatty acid + NADPH + 2 H(+) (RHEA:80815)
